Organism: Homo sapiens
Source: CORUM
Cell line: in vitro
Purification: isothermal titration calorimetry
Reference: PMID 16914449

Subunits (2):
- ETF1 (eukaryotic translation termination factor 1): Eukaryotic peptide chain release factor subunit 1
- GSPT1 (G1 to S phase transition 1): Eukaryotic peptide chain release factor GTP-binding subunit ERF3A

Complex: ETF1-GSPT1 complex
eRF3 binds GDP independently of the presence or absence of eRF1 whereas GTP binds only to the eRF1-eRF3 complex. The authors suggest that the quaternary eRF1-eRF3-GTP-Mg2+ complex binds to the ribosomal pretermination complex. Since the authors did not specify ERF3 , we used isoform ERF3A.
Synonyms: eRF1-eRF3-GTP-Mg(2+) complex
Functions: magnesium ion binding; GTP binding; cytoplasm; translational termination; small GTPase-mediated signal transduction
